A KEGG ortholog group

## Functional classification
- KEGG Orthology (KO) > Brite Hierarchies > Protein families: genetic information processing > Mitochondrial biogenesis
- Mitochondrial biogenesis > Mitochondrial DNA transcription, translation, and replication factors > Mitochondrial DNA replication factors > Other Mitochondrial DNA replication factors

The ortholog described above: mitochondrial nucleoid-associated protein 1
KEGG ortholog K27759
Symbol: MTNAP1

## Genes in model organisms
- Homo sapiens (human): MTNAP1
- Mus musculus (house mouse): Mtnap1
- Rattus norvegicus (rat): Mtnap1
- Danio rerio (zebrafish): si:dkey-21c1.4

## References
- Wu H et al. C17orf80 binds the mitochondrial genome to promote its replication. J Cell Biol 222:276241 (2023) PMID:37676315
